# ligand
Organism: Homo sapiens
Source: Baccin2019, functional category of intercellular communication

Members (308):
, 2, ADCYAP1, ADIPOQ, ADM, ADM2, AGRP, ANGPT1, ANGPT2, ANXA1, APLN, APOB, APOD, APOE, ARTN, AVP, BDNF, BMP10, BMP15, BMP2, BMP4, BMP5, BMP6, BMP7, BTC, C1QTNF1, C1QTNF5, C4B, CALCA, CALCB, CALR, CCK, CCL1, CCL11, CCL13, CCL19, CCL2, CCL20, CCL21, CCL22, CCL23, CCL24, CCL25, CCL28, CCL3, CCL3L1, CCL4, CCL4L1, CCL7, CCL8
CCN1, CCN2, CCN3, CD40LG, CD5L, CGA, CLCF1, CORT, CRH, CSF1, CSF2, CSF3, CTF1, CXCL1, CXCL10, CXCL12, CXCL13, CXCL2, CXCL3, CXCL5, CXCL6, CXCL9, DCN, DEFB1, DEFB103B, DEFB4A, DHH, DKK1, DKK2, EBI3, EDA, EDIL3, EDN1, EDN2, EDN3, EFEMP1, EFEMP2, EFNA1, EPO, EREG, FASLG, FGF1, FGF17, FGF18, FGF19, FGF2, FGF23, FGF4, FGF5, FGF6
FGF7, FGF9, FSHB, GAL, GALP, GAS6, GAST, GCG, GDF11, GDF2, GDF5, GDF6, GDF7, GDF9, GDNF, GHRH, GHRL, GIP, GNRH1, GPHA2, GPI, GREM1, GRP, GUCA2A, GUCA2B, HBEGF, HGF, IAPP, IFNA10, IFNA13, IFNA14, IFNA16, IFNA17, IFNA2, IFNA21, IFNA4, IFNA5, IFNA6, IFNA7, IFNA8, IFNB1, IFNG, IFNL1, IFNL2, IFNL3, IGF1, IGF2, IHH, IL10, IL11
IL12A, IL12B, IL13, IL15, IL16, IL17A, IL17B, IL17F, IL18, IL19, IL1A, IL1B, IL1F10, IL1RN, IL2, IL20, IL21, IL22, IL23A, IL25, IL27, IL31, IL33, IL34, IL4, IL5, IL6, IL7, IL9, INHA, INHBA, INHBB, INHBC, INS, INSL5, KISS1, KITLG, KNG1, LAMA1, LAMA2, LAMA5, LAMB2, LEFTY1, LEFTY2, LEP, LIF, LTA, MDK, MFGE8, MIA
MSTN, MYOC, NDP, NGF, NID1, NID2, NMS, NMU, NODAL, NPFF, NPNT, NPPA, NPPB, NPPC, NPS, NPVF, NPY, NRG3, NRG4, NRTN, NTF3, NTF4, NTN1, NTN4, NTS, NXPH1, NXPH2, NXPH3, OSM, OSTN, OXT, PCSK9, PDGFA, PDGFC, PDGFD, PENK, PF4, PF4V1, PGF, PIP, PLG, PMCH, PNOC, POMC, PPY, PROK1, PROK2, PTH, PTH2, PTN
QRFP, RELN, RLN3, RSPO2, RSPO3, RSPO4, SAA1, SCGB1A1, SCGB3A1, SCGB3A2, SCT, SEMA3A, SEMA3C, SEMA3D, SEMA3E, SEMA3F, SEMA3G, SHH, SLIT1, SOST, SST, TAC1, TAC3, TAC4, TF, TG, TGFA, TGFB1, TGFB2, THBS2, TNC, TNF, TNFSF11, TNFSF12, TNFSF13B, TNFSF14, TRH, TSLP, UCN, UCN2, UCN3, UTS2, UTS2B, VEGFB, VEGFC, VTN, WNT1, WNT11, WNT2, WNT3
WNT3A, WNT4, WNT5A, WNT7A, WNT7B, XCL1, XCL2, ZP3